Organism: Bos taurus
Type: enzyme
EC: 2.4.1.-, 2.4.1.38, 2.4.1.90, 2.4.1.275
General function: Involved in beta-N-acetylglucosaminylglycopeptide beta-
Specific function: Responsible for the synthesis of complex-type N-linked oligosaccharides in many glycoproteins as well as the carbohydrate moieties of glycolipids.

## Associated metabolites
N-Acetyl-D-glucosamine; Uridine diphosphategalactose; Manganese; N-Acetyllactosamine; Chitin; UDP-L-rhamnose

## Pathways
Protein glycosylation; Protein modification

Protein: Beta-1,4-galactosyltransferase 3 (gene B4GALT3, UniProt Q5EA87, BMDBP00640)